OptFlux repository model iCyc792: Citrate cycle (TCA cycle)
Organism: an organism that the file does not name
4 reactions and 5 genes.
The model file names no subsystems; reactions are grouped by the subsystem or pathway that their identifiers have in BiGG, VMH, KEGG or MetaCyc, so a group may be only a fragment of its pathway.

- NAD + L-Malate <=> Oxaloacetate + NADH + H+ in the cytosol. (S)-malate:NAD+ oxidoreductase (EC 1.1.1.37), encoded by PCC7424_2178.
- Oxaloacetate + H2O + Acetyl-CoA => H+ + CoA + Citrate in the cytosol. Citrate synthase (EC 2.3.3.1), encoded by PCC7424_4089.
- ATP + CoA + Succinate <=> ADP + Phosphate + Succinyl-CoA in the cytosol. Succinate:CoA ligase (ADP-forming) (EC 6.2.1.5), encoded by PCC7424_0300 and PCC7424_0299.
- L-Malate <=> H2O + Fumarate in the cytosol. (S)-Malate hydro-lyase (EC 4.2.1.2), encoded by PCC7424_2970.